Type: peptide

Targets:
- GAL1 receptor [Galr1] (agonist; pKd 9.5-10.7; rat; Two populations of binding sites have been identified in transfected cells with Kds of 0.3 and 0.019nM.; PMID 9305929, 9722565, 8750821, 9685625, 8562318, 9578584)
- GAL1 receptor [GALR1] (agonist; pKd 9.8; human; PMID 9880084)
- GAL2 receptor [Galr2] (agonist; pKd 8.4-9.9; rat; PMID 9722565, 9281594, 9427506, 9578584)
- GAL2 receptor [GALR2] (agonist; pKd 9.5; human; PMID 9880084)
- GAL2 receptor [GALR2] (agonist; pKd 9.9; human; PMID 9685625)
- GAL3 receptor [Galr3] (agonist; pKd 9.0-9.3; rat; PMID 9722565, 9405385)
- GAL3 receptor [GALR3] (agonist; pKd 8.6; human; PMID 9722565, 9880084)

Ligand: [125I][Tyr26]galanin (pig)